Relations of Homo sapiens DIPK2A in Comparative Toxicogenomics Database, through Pathway Commons
This database curates links between chemicals and genes. Its gene-to-gene pairs are inferred by rule, often only because both genes are linked to the same chemical, so the cited papers may not show a direct effect.

DIPK2A has its expression controlled by NOG [PMID 27188386].
DIPK2A is affected by 17beta-estradiol [PMID 21185374]; 17beta-hydroxy-5alpha-androstan-3-one [PMID 29581250]; Arsenic [PMID 25304211]; N(alpha)-methyl-L-tryptophan [PMID 31054353]; N-methyl-4-phenylpyridinium [PMID 24810058]; Resveratrol [PMID 23557933]; all-trans-retinoic acid [PMID 33167477]; aristolochic acid A [PMID 33212167]; copper(II) sulfate [PMID 19549813]; dorsomorphin [PMID 27188386]; doxorubicin [PMID 29803840]; methylisothiazolinone [PMID 31629900]; paracetamol [PMID 22230336]; potassium chromate [PMID 22714537]; sodium arsenite [PMID 22714537]; urethane [PMID 28818685]; valproic acid [PMID 23179753]; vorinostat [PMID 26272509, 27188386].